Organism: Homo sapiens
Type: enzyme
EC: 4.1.3.4
General function: Involved in catalytic activity
Specific function: Non-mitochondrial 3-hydroxymethyl-3-methylglutaryl-CoA lyase that catalyzes a cation-dependent cleavage of (S)-3-hydroxy-3-methylglutaryl-CoA into acetyl-CoA and acetoacetate, a key step in ketogenesis, the products of which support energy production in nonhepatic animal tissues.
Domains: HMGL-like (PF00682)

Pathways
(S)-3-hydroxy-3-methylglutaryl-CoA degradation

Associated metabolites
Acetoacetic acid; 3-Hydroxy-3-methylglutaryl-CoA; Acetyl-CoA

Gene Ontology
Biological process: ketone body biosynthetic process
Cellular component: perinuclear region of cytoplasm; membrane; endoplasmic reticulum; endoplasmic reticulum membrane; cytosol
Function: catalytic activity
Molecular function: hydroxymethylglutaryl-CoA lyase activity; metal ion binding
Process: metabolic process

References
PMID 14574404, PMID 14702039, PMID 15489334

Protein: 3-hydroxymethyl-3-methylglutaryl-CoA lyase, cytoplasmic (gene HMGCLL1, UniProt Q8TB92, HMDBP04991, locus 6p12.1); also called 3-hydroxymethyl-3-methylglutaryl-CoA lyase-like protein 1, Endoplasmic reticulum 3-hydroxymethyl-3-methylglutaryl-CoA lyase, er-cHL